Adenosine + Orthophosphate = Adenine + D-Ribose 1-phosphate ( Purine nucleotides and Nucleosides metabolism )

Organism: Homo sapiens
Source: INOH (Pathway Commons 12) MI0030843

Steps:

Step 1: Transference
Reaction: Orthophosphate + Adenosine <=> Adenine + D-Ribose 1-phosphate
Takes place in: cell
Catalysed by: NP (PNP)
Follows, from another pathway: AMP + Pyrophosphate = Adenine + D-5-Phospho-ribosyl 1-diphosphate ( Purine nucleotides and Nucleosides metabolism ); Deoxy-adenosine + Orthophosphate = 2-Deoxy-D-ribose 1-phosphate + Adenine ( Purine nucleotides and Nucleosides metabolism )

Participating genes (1): PNP